Organism: Prochlorococcus marinus (strain AS9601)

Member: Cobyric acid synthase, gene cobQ (A9601_13371), UniProt A2BS60
  Function: Catalyzes amidations at positions B, D, E, and G on adenosylcobyrinic A,C-diamide. NH(2) groups are provided by glutamine, and one molecule of ATP is hydrogenolyzed for each amidation.
  Evidence for the pathway: by sequence model

Pathway: adenosylcobalamin biosynthesis (cofactor biosynthesis) in Prochlorococcus marinus (strain AS9601).
